5233705 compound
Rattus norvegicus, Comparative Toxicogenomics Database, MeSH C000604115

Effects on cell and tissue processes:
- 5233705 compound inhibits the reaction [GHRL protein inhibits the reaction [Rotenone results in increased apoptotic process]], in Retina, Ganglia, Cell Line (PMID 29174113)
- 5233705 compound inhibits the reaction [GHRL protein inhibits the reaction [Rotenone results in decreased cell growth]], in Retina, Ganglia, Cell Line (PMID 29174113)
